Subunit: SSBP2
Organism: Homo sapiens

Complexes listed under this subunit:
- SSBP2 x2 [PDB; PDB:6iwv]